MNXR207246: reaction in the MetaNetX namespace

Reaction: hydrogencarbonate (MNXM1094693) [side 1] + S-Glutathionyl-Ethacrynic-Acid (MNXM1372797) [side 1] + taurolithocholate 3-sulfate (MNXM1950) [side 2] = hydrogencarbonate (MNXM1094693) [side 2] + S-Glutathionyl-Ethacrynic-Acid (MNXM1372797) [side 2] + taurolithocholate 3-sulfate (MNXM1950) [side 1]
Mass and charge balanced. Transport between compartments.

The same reaction in each source database:
- VMH r2189: Bicarbonate [cytosol] + S-Glutathionyl-Ethacrynic-Acid [cytosol] + 2-[(4R)-4-[(1S,2S,5R,7R,10R,11S,14R,15R)-2,15-dimethyl-5-(sulfonatooxy)tetracyclo[8.7.0.0^{2,7}.0^{11,15}]heptadecan-14-yl]penta...  [extracellular] => Bicarbonate [extracellular] + S-Glutathionyl-Ethacrynic-Acid [extracellular] + 2-[(4R)-4-[(1S,2S,5R,7R,10R,11S,14R,15R)-2,15-dimethyl-5-(sulfonatooxy)tetracyclo[8.7.0.0^{2,7}.0^{11,15}]heptadecan-14-yl]penta...  [cytosol]
